# SYK
Organism: Homo sapiens
Modification: phosphorylation
Protein name: Tyrosine-protein kinase SYK

Substrates and sites (the sources may list a subunit or partner of the modifying enzyme):
1. ARHGDIB: Tyr24 [PhosphoSite, REACH, Sparser; PMID 32903764]
2. BLNK: Tyr72 [KEA, Li2012, PhosphoNetworks, PhosphoSite, SIGNOR, dbPTM, phosphoELM; PMID 12456653, 9697839]; Tyr84 [KEA, Li2012, PhosphoNetworks, PhosphoSite, SIGNOR, dbPTM, phosphoELM; PMID 12456653, 9697839]; Tyr96 [KEA, Li2012, PhosphoNetworks, PhosphoSite, SIGNOR, dbPTM, phosphoELM; PMID 12456653, 9697839]; Tyr178 [KEA, Li2012, PhosphoNetworks, PhosphoSite, REACH, SIGNOR, Sparser, dbPTM, phosphoELM; PMID 12456653, 9697839, 21047529]; Tyr189 [Li2012, PhosphoNetworks, PhosphoSite, dbPTM, phosphoELM; PMID 12456653]
3. BTK: Tyr551 [HPRD, KEA, PhosphoSite, REACH, RLIMS-P, SIGNOR, Sparser, dbPTM, phosphoELM; PMID 11226282, 11598012, 8629002, 8630736, 22449073, 28088788, 28359287, 28368423, 29455639, 33154951, 34609725, 18083107, 19369195, 9012831]
4. CBL: Tyr700 [HPRD, KEA, Li2012, PhosphoNetworks, PhosphoSite, Sparser, phosphoELM; PMID 10829062, 11239464, 11994282, 11997497, 12522270, 9102067, 9525940, 9890970, 22880054]; Tyr731 [HPRD, KEA, PhosphoNetworks, PhosphoSite, phosphoELM; PMID 10092522, 10799548, 10934191, 11239464, 11994282, 12604776, 9525940, 9890970]; Tyr774 [HPRD, KEA, Li2012, PhosphoNetworks, PhosphoSite, RLIMS-P, phosphoELM; PMID 10829062, 11239464, 11994282, 12522270, 12604776, 9525940, 22880054]
5. CDC25C: Ser216 [REACH, RLIMS-P, SIGNOR, Sparser; PMID 25506060]
6. CFTR: Tyr512 [PhosphoSite, REACH, Sparser; PMID 26835446, 30319426]
7. CGAS: Tyr214 [SIGNOR; PMID 36252040]; Tyr215 [SIGNOR; PMID 36252040]
8. CTTN: Tyr421 [PhosphoSite, REACH, Sparser; PMID 27758765, 28306714]
9. DEPTOR: Tyr289 [PhosphoSite, SIGNOR; PMID 34634301]
10. DUSP3: Tyr38 [HPRD, KEA, PhosphoSite; PMID 12447358]; Tyr138 [HPRD, KEA, Li2012, PhosphoSite, SIGNOR, phosphoELM; PMID 12447358]
11. FCGR2A: Tyr280 [HPRD, KEA, PhosphoNetworks; PMID 8756631]; Tyr281 [HPRD, KEA, Li2012, PhosphoSite, SIGNOR, phosphoELM; PMID 8756631]; Tyr287 [HPRD, KEA, PhosphoNetworks; PMID 8756631]; Tyr288 [HPRD, KEA, Li2012, PhosphoSite, phosphoELM; PMID 8756631]; Tyr303 [HPRD, KEA; PMID 8756631]; Tyr304 [HPRD, KEA, Li2012, PhosphoSite, SIGNOR, phosphoELM; PMID 8756631]
12. FCGR2C: Tyr287 [KEA, PhosphoNetworks, PhosphoSite, SIGNOR, phosphoELM; PMID 8756631]; Tyr310 [PhosphoSite, SIGNOR; PMID 8756631]
13. FLT3: Tyr768 [REACH, SIGNOR, Sparser; PMID 24525236]; Tyr955 [REACH, SIGNOR, Sparser; PMID 24525236]
14. GCSAM: Tyr80 [PhosphoSite, REACH, SIGNOR, Sparser; PMID 31362927]; Tyr86 [PhosphoSite, SIGNOR; PMID 31362927]; Tyr106 [PhosphoSite, SIGNOR; PMID 31362927]; Tyr107 [PhosphoSite, SIGNOR; PMID 31362927]; Tyr109 [PhosphoSite, phosphoELM]; Tyr128 [PhosphoSite, SIGNOR; PMID 31362927]; Tyr130 [PhosphoSite, phosphoELM]
15. HCLS1: Tyr378 [HPRD, KEA, Li2012, PhosphoNetworks, PhosphoSite, REACH, SIGNOR, Sparser, phosphoELM; PMID 8578591, 9104825, 96108162, 25723543]; Tyr397 [HPRD, KEA, Li2012, PhosphoNetworks, PhosphoSite, REACH, RLIMS-P, SIGNOR, Sparser, phosphoELM; PMID 8578591, 9104825, 9183008, 96108162, 15795233, 21444687, 23001182, 25723543]
16. IKZF1: Ser361 [PhosphoSite, SIGNOR; PMID 23071339]; Ser364 [PhosphoSite, SIGNOR; PMID 23071339]
17. IL15RA: Tyr191 [KEA; PMID 11714793]; Tyr227 [HPRD, KEA, SIGNOR; PMID 11714793]
18. ITGB3: Tyr773 [KEA, Li2012; PMID 11723131, 15699036, 18088087, 8631894]; Tyr785 [HPRD, KEA, PhosphoSite, phosphoELM; PMID 11723131, 18088087, 8631894]
19. LAT2: Tyr136 [HPRD, PhosphoSite, SIGNOR, phosphoELM; PMID 14722116]; Tyr193 [HPRD, PhosphoSite, SIGNOR, phosphoELM; PMID 14722116]; Tyr233 [PhosphoSite, SIGNOR, phosphoELM; PMID 14722116]
20. LAX1: Tyr193 [PhosphoSite, SIGNOR; PMID 12359715]; Tyr268 [PhosphoSite, SIGNOR; PMID 12359715]; Tyr294 [PhosphoSite, SIGNOR; PMID 12359715]; Tyr373 [PhosphoSite, SIGNOR; PMID 12359715]
21. LCK: Tyr192 [HPRD, KEA, PhosphoSite, REACH, RLIMS-P, SIGNOR, Sparser, phosphoELM; PMID 16497976, 19664994, 8798764, 15659558, 25990959, 7518561, 8845015]
22. LCP2: Tyr113 [HPRD, KEA, PhosphoNetworks, PhosphoSite, RLIMS-P, Reactome, Sparser, phosphoELM; PMID 10660534, 12817019, 15388330, 8702662, 8892604, 9047237, 28736554]; Tyr128 [HPRD, KEA, PhosphoNetworks, PhosphoSite, Reactome, Sparser, phosphoELM; PMID 10660534, 12817019, 15388330, 8702662, 8892604, 9047237, 28736554]
23. MAP4K1: Tyr381 [HPRD, KEA, Li2012, PhosphoNetworks, PhosphoSite, SIGNOR, phosphoELM; PMID 11487585, 11514608, 17192257]
24. MAPT: Tyr18 [PhosphoSite, REACH, SIGNOR, Sparser; PMID 18070606, 22482453, 28877763, 30364309, 30538427, 33488497]
25. PIP5K1B: Tyr105 [PhosphoSite, SIGNOR; PMID 19553680]
26. PLCG1: Tyr771 [HPRD, KEA, Li2012, PhosphoNetworks, PhosphoSite, RLIMS-P, SIGNOR, dbPTM, phosphoELM; PMID 15144186, 16497976, 1689310, 17016520, 17389395, 20068231, 7682059, 8657103, 12601080, 15592455, 16038803, 1708307, 17081983, 19534553, 19690332]; Tyr783 [HPRD, KEA, PhosphoSite, SIGNOR, phosphoELM; PMID 16497976, 1689310, 17016520, 17389395, 20068231, 7682059, 8657103, 8885868, 12601080, 16038803, 16126727, 16153436, 1708307]
27. PLCG2: Tyr759 [HPRD, PhosphoSite, phosphoELM]
28. PRDX2: Tyr193 [PhosphoSite]
29. PRKCA: Tyr658 [HPRD, KEA, PhosphoSite, SIGNOR, Sparser, phosphoELM; PMID 12881490, 20068231, 17192257]
30. PTK2B: Tyr402 [HPRD, KEA, Li2012, NCI-PID, PhosphoSite, phosphoELM; PMID 15105428, 8816475, 9560226, 14624447, 9727056, 9988732]
31. RHBG: Tyr429 [PhosphoSite]
32. SH3BP2: Tyr174 [HPRD, KEA, SIGNOR, Sparser; PMID 12709437, 15751964, 25220465]; Tyr183 [HPRD, KEA, SIGNOR, Sparser; PMID 11390470, 12709437, 22896635, 25220465, 32825821]; Tyr231 [HPRD, PhosphoSite, phosphoELM]; Tyr240 [HPRD, PhosphoSite, phosphoELM]; Tyr448 [HPRD, KEA, SIGNOR, Sparser; PMID 12709437, 25220465]; Tyr505 [HPRD, PhosphoSite]
33. SHC1: Tyr239 [HPRD, KEA, PhosphoSite; PMID 10482988, 16497976, 17016520, 17389395, 19901323, 20068231, 9388490, 9710204, 10891441, 11075717, 11687594, 15592455, 9121430, 9685404, 9927207]; Tyr240 [HPRD, KEA, PhosphoSite; PMID 10482988, 16497976, 17389395, 19901323, 20068231, 9096689, 9388490, 9710204, 11075717, 15592455, 9121430, 9685404, 9927207]; Tyr317 [PhosphoSite]; Tyr349 [HPRD, KEA, Li2012, PhosphoNetworks, PhosphoSite, SIGNOR, phosphoELM; PMID 15688026, 16497976, 17016520, 17389395, 19901323, 20068231, 9685404, 10482988, 10891441, 11075717, 11687594, 15592455, 9121430, 9388490, 9710204, 9927207]; Tyr350 [HPRD, KEA, PhosphoSite, SIGNOR, phosphoELM; PMID 15688026, 16497976, 17389395, 19901323, 20068231, 9685404, 10482988, 11075717, 15592455, 9096689, 9121430, 9388490, 9710204, 9927207]; Tyr427 [PhosphoNetworks, SIGNOR, phosphoELM; PMID 9710204]; Tyr428 [HPRD, PhosphoSite, phosphoELM]
34. SLC4A1: Tyr8 [HPRD, KEA, PhosphoNetworks, PhosphoSite, SIGNOR, Sparser, phosphoELM; PMID 10942405, 1998697, 2065070, 19306898]; Tyr21 [HPRD, KEA, PhosphoNetworks, PhosphoSite, SIGNOR, phosphoELM; PMID 10942405, 1998697, 2065070]; Tyr359 [HPRD, KEA, PhosphoSite, phosphoELM; PMID 10942405, 2065070]; Tyr904 [HPRD, KEA, PhosphoNetworks, PhosphoSite, phosphoELM; PMID 10942405, 2065070]
35. SNCA: Tyr108 [HPRD, KEA; PMID 11744621]; Tyr125 [HPRD, KEA, NCI-PID, PhosphoSite, SIGNOR, phosphoELM; PMID 11162638, 11744621, 12096713, 12893833]; Tyr133 [HPRD, KEA, NCI-PID, PhosphoSite, SIGNOR, phosphoELM; PMID 11744621]; Tyr136 [HPRD, KEA, Li2012, NCI-PID, PhosphoSite, SIGNOR, phosphoELM; PMID 11744621]
36. STAT1: Tyr701 [PhosphoSite]
37. STAT5A: Tyr694 [HPRD, PhosphoSite, phosphoELM]
38. SYK: Tyr131 [HPRD, KEA, Reactome, SIGNOR; PMID 9820500]; Tyr323 [HPRD, KEA, Li2012, PhosphoSite, RLIMS-P, Reactome, SIGNOR, Sparser, phosphoELM; PMID 16497976, 17016520, 17389395, 20058876, 9857068, 19306898, 26870803, 9820500]; Tyr348 [HPRD, KEA, PhosphoSite, RLIMS-P, Reactome, SIGNOR, phosphoELM; PMID 16497976, 8657103, 12522270, 11250739, 9151714, 9820500]; Tyr352 [HPRD, KEA, PhosphoSite, REACH, RLIMS-P, Reactome, SIGNOR, phosphoELM; PMID 16497976, 8657103, 12522270, 28105029, 31519182, 9820500]; Tyr525 [HPRD, KEA, PhosphoSite, REACH, RLIMS-P, Reactome, SIGNOR, phosphoELM; PMID 8657103, 26584182, 26756335, 9820500]; Tyr526 [HPRD, KEA, PhosphoSite, RLIMS-P, Reactome, SIGNOR, phosphoELM; PMID 8657103, 24941108, 9820500]
39. TUBA1A: Tyr432 [KEA, Li2012; PMID 8566014]
40. TUBA4A: Tyr432 [HPRD, KEA, PhosphoSite, SIGNOR; PMID 8617742, 9490415]
41. TYROBP: Tyr90 [HPRD, KEA; PMID 9490415]; Tyr91 [HPRD, KEA, Li2012, PhosphoSite, phosphoELM; PMID 9490415]; Tyr101 [HPRD, KEA; PMID 9490415]; Tyr102 [HPRD, KEA, Li2012, PhosphoSite, phosphoELM; PMID 9490415]; Tyr111 [HPRD; PMID 9490415]
42. USP25: Tyr740 [REACH, SIGNOR, Sparser; PMID 19909739, 34177595]